Fatty acid biosynthesis in Candida glabrata (strain ATCC 2001 / BCRC 20586 / JCM 3761 / NBRC 0622 / NRRL Y-65 / CBS 138) (Yeast) (Nakaseomyces glabratus)

Class: Lipid metabolism

Member: Very-long-chain 3-oxoacyl-CoA reductase, gene CAGL0H07513g, UniProt Q6FRM0, EC 1.1.1.330
  a very-long-chain (3R)-3-hydroxyacyl-CoA + NADP(+) = a very-long-chain 3-oxoacyl-CoA + NADPH + H(+) [RHEA:48680]
  Location: Endoplasmic reticulum membrane; Single-pass membrane protein
  Evidence for the pathway: by similarity
